Organism: Saccharomyces cerevisiae S288C
Source: Saccharomyces Genome Database

Activated targets (154):
- RPL19B (YBL027W), 60S ribosomal protein eL19 RPL19B: chromatin immunoprecipitation-seq
- YBL071C-B, uncharacterized protein: chromatin immunoprecipitation-seq
- RPS8A (YBL072C), 40S ribosomal protein eS8 RPS8A: chromatin immunoprecipitation-seq
- RPL23A (YBL087C), 60S ribosomal protein uL14 RPL23A: chromatin immunoprecipitation-seq
- RPL32 (YBL092W), 60S ribosomal protein eL32 RPL32: chromatin immunoprecipitation-seq
- RPS11B (YBR048W), 40S ribosomal protein uS17 RPS11B: chromatin immunoprecipitation-seq
- TIP1 (YBR067C), putative lipase: chromatin immunoprecipitation-seq
- HSP26 (YBR072W), chaperone protein HSP26: chromatin immunoprecipitation-seq
- RPL19A (YBR084C-A), 60S ribosomal protein eL19 RPL19A: chromatin immunoprecipitation-seq
- TEF2 (YBR118W), translation elongation factor EF-1 alpha: chromatin immunoprecipitation-seq
- RPS6B (YBR181C), 40S ribosomal protein eS6 RPS6B: chromatin immunoprecipitation-seq
- RPS9B (YBR189W), 40S ribosomal protein uS4 RPS9B: chromatin immunoprecipitation-seq
- RPL21A (YBR191W), 60S ribosomal protein eL21 RPL21A: chromatin immunoprecipitation-seq
- RPS14A (YCR031C), 40S ribosomal protein uS11 RPS14A: chromatin immunoprecipitation-seq
- RPS29B (YDL061C), 40S ribosomal protein uS14 RPS29B: chromatin immunoprecipitation-seq
- RPL31A (YDL075W), 60S ribosomal protein eL31 RPL31A: chromatin immunoprecipitation-seq
- RPP1A (YDL081C), ribosomal protein P1 RPP1A: chromatin immunoprecipitation-seq
- RPL13A (YDL082W), 60S ribosomal protein eL13 RPL13A: chromatin immunoprecipitation-seq
- RPS16B (YDL083C), 40S ribosomal protein uS9 RPS16B: chromatin immunoprecipitation-seq
- RPP1B (YDL130W), ribosomal protein P1 RPP1B: chromatin immunoprecipitation-seq
- RPL41B (YDL133C-A), 60S ribosomal protein eL41 RPL41B: chromatin immunoprecipitation-seq
- RPL35B (YDL136W), 60S ribosomal protein uL29 RPL35B: chromatin immunoprecipitation-seq
- RPL41A (YDL184C), 60S ribosomal protein eL41 RPL41A: chromatin immunoprecipitation-seq
- RPL35A (YDL191W), 60S ribosomal protein uL29 RPL35A: chromatin immunoprecipitation-seq
- RPS11A (YDR025W), 40S ribosomal protein uS17 RPS11A: chromatin immunoprecipitation-seq
- RPS13 (YDR064W), 40S ribosomal protein uS15 RPS13: chromatin immunoprecipitation-seq
- RPP2B (YDR382W), ribosomal protein P2 RPP2B: chromatin immunoprecipitation-seq
- EFT2 (YDR385W), elongation factor 2: chromatin immunoprecipitation-seq
- RPL12B (YDR418W), 60S ribosomal protein uL11 RPL12B: chromatin immunoprecipitation-seq
- RPS17B (YDR447C), 40S ribosomal protein eS17 RPS17B: chromatin immunoprecipitation-seq
- RPS18A (YDR450W), 40S ribosomal protein uS13 RPS18A: chromatin immunoprecipitation-seq
- RPL27B (YDR471W), 60S ribosomal protein eL27 RPL27B: chromatin immunoprecipitation-seq
- RPL37B (YDR500C), 60S ribosomal protein eL37 RPL37B: chromatin immunoprecipitation-seq
- GCN4 (YEL009C), amino acid starvation-responsive transcription factor GCN4: chromatin immunoprecipitation-seq
- RPL12A (YEL054C), 60S ribosomal protein uL11 RPL12A: chromatin immunoprecipitation-seq
- RPL34A (YER056C-A), 60S ribosomal protein eL34 RPL34A: chromatin immunoprecipitation-seq
- RPS24A (YER074W), 40S ribosomal protein eS24 RPS24A: chromatin immunoprecipitation-seq
- MET6 (YER091C), 5-methyltetrahydropteroyltriglutamate-homocysteine S-methyltransferase: chromatin immunoprecipitation-seq
- RPS8B (YER102W), 40S ribosomal protein eS8 RPS8B: chromatin immunoprecipitation-seq
- RPL23B (YER117W), 60S ribosomal protein uL14 RPL23B: chromatin immunoprecipitation-seq
- RPS26B (YER131W), 40S ribosomal protein eS26 RPS26B: chromatin immunoprecipitation-seq
- RPL22B (YFL034C-A), 60S ribosomal protein eL22 RPL22B: chromatin immunoprecipitation-seq
- RPL2A (YFR031C-A), 60S ribosomal protein uL2 RPL2A: chromatin immunoprecipitation-seq
- RPL29 (YFR032C-A), 60S ribosomal protein eL29 RPL29: chromatin immunoprecipitation-seq
- MIN10 (YFR032C-B), Min10p: chromatin immunoprecipitation-seq
- PMA1 (YGL008C), H(+)-exporting P2-type ATPase PMA1: chromatin immunoprecipitation-seq
- RPL30 (YGL030W), 60S ribosomal protein eL30 RPL30: chromatin immunoprecipitation-seq
- RPL24A (YGL031C), 60S ribosomal protein eL24 RPL24A: chromatin immunoprecipitation-seq
- RPL7A (YGL076C), 60S ribosomal protein uL30 RPL7A: chromatin immunoprecipitation-seq
- RPL28 (YGL103W), 60S ribosomal protein uL15 RPL28: chromatin immunoprecipitation-seq
- RPS2 (YGL123W), 40S ribosomal protein uS5 RPS2: chromatin immunoprecipitation-seq
- RPL1B (YGL135W), 60S ribosomal protein uL1 RPL1B: chromatin immunoprecipitation-seq
- RPL9A (YGL147C), 60S ribosomal protein uL6 RPL9A: chromatin immunoprecipitation-seq
- YGL188C-A, uncharacterized protein: chromatin immunoprecipitation-seq
- RPS26A (YGL189C), 40S ribosomal protein eS26 RPS26A: chromatin immunoprecipitation-seq
- RPS25A (YGR027C), 40S ribosomal protein eS25 RPS25A: chromatin immunoprecipitation-seq
- RPL26B (YGR034W), 60S ribosomal protein uL24 RPL26B: chromatin immunoprecipitation-seq
- RPL11B (YGR085C), 60S ribosomal protein uL5 RPL11B: chromatin immunoprecipitation-seq
- YGR117C, uncharacterized protein: chromatin immunoprecipitation-seq
- RPS23A (YGR118W), 40S ribosomal protein uS12 RPS23A: chromatin immunoprecipitation-seq
- RPL24B (YGR148C), 60S ribosomal protein eL24 RPL24B: chromatin immunoprecipitation-seq
- GPC1 (YGR149W), glycerophosphocholine acyltransferase: chromatin immunoprecipitation-seq
- RPS0A (YGR214W), 40S ribosomal protein uS2 RPS0A: chromatin immunoprecipitation-seq
- RPL14B (YHL001W), 60S ribosomal protein eL14 RPL14B: chromatin immunoprecipitation-seq
- RPS20 (YHL015W), 40S ribosomal protein uS10 RPS20: chromatin immunoprecipitation-seq
- RPL8A (YHL033C), 60S ribosomal protein eL8 RPL8A: chromatin immunoprecipitation-seq
- RPL27A (YHR010W), 60S ribosomal protein eL27 RPL27A: chromatin immunoprecipitation-seq
- RPS27B (YHR021C), 40S ribosomal protein eS27 RPS27B: chromatin immunoprecipitation-seq
- RPL42B (YHR141C), 60S ribosomal protein eL42 RPL42B: chromatin immunoprecipitation-seq
- RPS4B (YHR203C), 40S ribosomal protein eS4 RPS4B: chromatin immunoprecipitation-seq
- RPL2B (YIL018W), 60S ribosomal protein uL2 RPL2B: chromatin immunoprecipitation-seq
- RPL34B (YIL052C), 60S ribosomal protein eL34 RPL34B: chromatin immunoprecipitation-seq
- RPS24B (YIL069C), 40S ribosomal protein eS24 RPS24B: chromatin immunoprecipitation-seq
- RPL16A (YIL133C), 60S ribosomal protein uL13 RPL16A: chromatin immunoprecipitation-seq
- RPL40A (YIL148W), ubiquitin-60S ribosomal protein eL40 RPL40A fusion protein: chromatin immunoprecipitation-seq
- RPS21B (YJL136C), 40S ribosomal protein eS21 RPS21B: chromatin immunoprecipitation-seq
- RPL17B (YJL177W), 60S ribosomal protein uL22 RPL17B: chromatin immunoprecipitation-seq
- RPL39 (YJL189W), 60S ribosomal protein eL39 RPL39: chromatin immunoprecipitation-seq
- RPS22A (YJL190C), 40S ribosomal protein uS8 RPS22A: chromatin immunoprecipitation-seq
- RPS14B (YJL191W), 40S ribosomal protein uS11 RPS14B: chromatin immunoprecipitation-seq
- RPL43B (YJR094W-A), 60S ribosomal protein eL43 RPL43B: chromatin immunoprecipitation-seq
- RPS5 (YJR123W), 40S ribosomal protein uS7 RPS5: chromatin immunoprecipitation-seq
- RPS4A (YJR145C), 40S ribosomal protein eS4 RPS4A: chromatin immunoprecipitation-seq
- RPL14A (YKL006W), 60S ribosomal protein eL14 RPL14A: chromatin immunoprecipitation-seq
- RPS27A (YKL156W), 40S ribosomal protein eS27 RPS27A: chromatin immunoprecipitation-seq
- RPL17A (YKL180W), 60S ribosomal protein uL22 RPL17A: chromatin immunoprecipitation-seq
- JEN1 (YKL217W), monocarboxylate/H+ symporter: chromatin immunoprecipitation-seq
- RPS21A (YKR057W), 40S ribosomal protein eS21 RPS21A: chromatin immunoprecipitation-seq
- RPL40B (YKR094C), ubiquitin-60S ribosomal protein eL40 RPL40B fusion protein: chromatin immunoprecipitation-seq
- RPL8B (YLL045C), 60S ribosomal protein eL8 RPL8B: chromatin immunoprecipitation-seq
- RPL15A (YLR029C), 60S ribosomal protein eL15 RPL15A: chromatin immunoprecipitation-seq
- RPS0B (YLR048W), 40S ribosomal protein uS2 RPS0B: chromatin immunoprecipitation-seq
- RPL22A (YLR061W), 60S ribosomal protein eL22 RPL22A: chromatin immunoprecipitation-seq
- RPL10 (YLR075W), 60S ribosomal protein uL16 RPL10: chromatin immunoprecipitation-seq
- RPS31 (YLR167W), ubiquitin-40S ribosomal protein eS31 RPS31 fusion protein: chromatin immunoprecipitation-seq
- RPL37A (YLR185W), 60S ribosomal protein eL37 RPL37A: chromatin immunoprecipitation-seq
- YEF3 (YLR249W), translation elongation factor EF-3: chromatin immunoprecipitation-seq
- RPS28B (YLR264W), 40S ribosomal protein eS28 RPS28B: chromatin immunoprecipitation-seq
- RPS30A (YLR287C-A), 40S ribosomal protein eS30 RPS30A: chromatin immunoprecipitation-seq
- RPL38 (YLR325C), 60S ribosomal protein eL38 RPL38: chromatin immunoprecipitation-seq
- RPS25B (YLR333C), 40S ribosomal protein eS25 RPS25B: chromatin immunoprecipitation-seq
- RPP0 (YLR340W), 60S ribosomal protein uL10 RPP0: chromatin immunoprecipitation-seq
- RPL26A (YLR344W), 60S ribosomal protein uL24 RPL26A: chromatin immunoprecipitation-seq
- RPS22B (YLR367W), 40S ribosomal protein uS8 RPS22B: chromatin immunoprecipitation-seq
- RPS29A (YLR388W), 40S ribosomal protein uS14 RPS29A: chromatin immunoprecipitation-seq
- RPL31B (YLR406C), 60S ribosomal protein eL31 RPL31B: chromatin immunoprecipitation-seq
- YLR406C-A, uncharacterized protein: chromatin immunoprecipitation-seq
- RPS1A (YLR441C), 40S ribosomal protein eS1 RPS1A: chromatin immunoprecipitation-seq
- RPL6B (YLR448W), 60S ribosomal protein eL6 RPL6B: chromatin immunoprecipitation-seq
- RPS17A (YML024W), 40S ribosomal protein eS17 RPS17A: chromatin immunoprecipitation-seq
- RPS18B (YML026C), 40S ribosomal protein uS13 RPS18B: chromatin immunoprecipitation-seq
- RPS1B (YML063W), 40S ribosomal protein eS1 RPS1B: chromatin immunoprecipitation-seq
- RPL6A (YML073C), 60S ribosomal protein eL6 RPL6A: chromatin immunoprecipitation-seq
- RPL15B (YMR121C), 60S ribosomal protein eL15 RPL15B: chromatin immunoprecipitation-seq
- RPL13B (YMR142C), 60S ribosomal protein eL13 RPL13B: chromatin immunoprecipitation-seq
- RPS16A (YMR143W), 40S ribosomal protein uS9 RPS16A: chromatin immunoprecipitation-seq
- RPL36A (YMR194W), 60S ribosomal protein eL36 RPL36A: chromatin immunoprecipitation-seq
- RPS10B (YMR230W), 40S ribosomal protein eS10 RPS10B: chromatin immunoprecipitation-seq
- RPL20A (YMR242C), 60S ribosomal protein eL20 RPL20A: chromatin immunoprecipitation-seq
- YMR242W-A, uncharacterized protein: chromatin immunoprecipitation-seq
- ADH2 (YMR303C), alcohol dehydrogenase ADH2: chromatin immunoprecipitation-seq
- RPL9B (YNL067W), 60S ribosomal protein uL6 RPL9B: chromatin immunoprecipitation-seq
- RPL16B (YNL069C), 60S ribosomal protein uL13 RPL16B: chromatin immunoprecipitation-seq
- RPS7B (YNL096C), 40S ribosomal protein eS7 RPS7B: chromatin immunoprecipitation-seq
- MLS1 (YNL117W), malate synthase MLS1: chromatin immunoprecipitation-seq
- RPL42A (YNL162W), 60S ribosomal protein eL42 RPL42A: chromatin immunoprecipitation-seq
- RPS3 (YNL178W), 40S ribosomal protein uS3 RPS3: chromatin immunoprecipitation-seq
- RPS19B (YNL302C), 40S ribosomal protein eS19 RPS19B: chromatin immunoprecipitation-seq
- RPP2A (YOL039W), ribosomal protein P2 RPP2A: chromatin immunoprecipitation-seq
- RPS15 (YOL040C), 40S ribosomal protein uS19 RPS15: chromatin immunoprecipitation-seq
- RPL18A (YOL120C), 60S ribosomal protein eL18 RPL18A: chromatin immunoprecipitation-seq
- RPS19A (YOL121C), 40S ribosomal protein eS19 RPS19A: chromatin immunoprecipitation-seq
- RPL25 (YOL127W), 60S ribosomal protein uL23 RPL25: chromatin immunoprecipitation-seq
- RPL3 (YOR063W), 60S ribosomal protein uL3 RPL3: chromatin immunoprecipitation-seq
- RPS7A (YOR096W), 40S ribosomal protein eS7 RPS7A: chromatin immunoprecipitation-seq
- RPS30B (YOR182C), 40S ribosomal protein eS30 RPS30B: chromatin immunoprecipitation-seq
- RPL33B (YOR234C), 60S ribosomal protein eL33 RPL33B: chromatin immunoprecipitation-seq
- RPS10A (YOR293W), 40S ribosomal protein eS10 RPS10A: chromatin immunoprecipitation-seq
- RPL20B (YOR312C), 60S ribosomal protein eL20 RPL20B: chromatin immunoprecipitation-seq
- TYE7 (YOR344C), Tye7p: chromatin immunoprecipitation-seq
- RPS12 (YOR369C), 40S ribosomal protein eS12 RPS12: chromatin immunoprecipitation-seq
- ALD4 (YOR374W), aldehyde dehydrogenase (NADP(+)) ALD4: chromatin immunoprecipitation-seq
- GDH1 (YOR375C), glutamate dehydrogenase (NADP(+)) GDH1: chromatin immunoprecipitation-seq
- RPL21B (YPL079W), 60S ribosomal protein eL21 RPL21B: chromatin immunoprecipitation-seq
- RPS9A (YPL081W), 40S ribosomal protein uS4 RPS9A: chromatin immunoprecipitation-seq
- RPS6A (YPL090C), 40S ribosomal protein eS6 RPS6A: chromatin immunoprecipitation-seq
- RPL5 (YPL131W), 60S ribosomal protein uL18 RPL5: chromatin immunoprecipitation-seq
- RPL33A (YPL143W), 60S ribosomal protein eL33 RPL33A: chromatin immunoprecipitation-seq
- RPL7B (YPL198W), 60S ribosomal protein uL30 RPL7B: chromatin immunoprecipitation-seq
- RPL36B (YPL249C-A), 60S ribosomal protein eL36 RPL36B: chromatin immunoprecipitation-seq
- RPL43A (YPR043W), 60S ribosomal protein eL43 RPL43A: chromatin immunoprecipitation-seq
- TEF1 (YPR080W), translation elongation factor EF-1 alpha: chromatin immunoprecipitation-seq
- RPL11A (YPR102C), 60S ribosomal protein uL5 RPL11A: chromatin immunoprecipitation-seq
- RPS23B (YPR132W), 40S ribosomal protein uS12 RPS23B: chromatin immunoprecipitation-seq

Regulator: IFH1
Regulator gene: YLR223C, Ifh1p
